Protein ariadne-1 homolog (gene ARIH1, UniProt A2VEA3, BMDBP02454)

Organism: Bos taurus
Type: enzyme
EC: 2.3.2.31
General function: Involved in protein binding
Specific function: E3 ubiquitin-protein ligase, which catalyzes ubiquitination of target proteins together with ubiquitin-conjugating enzyme E2 UBE2L3. Acts as an atypical E3 ubiquitin-protein ligase by working together with cullin-RING ubiquitin ligase (CRL) complexes and initiating ubiquitination of CRL substrates: associates with CRL complexes and specifically mediates addition of the first ubiquitin on CRLs targets. The initial ubiquitin is then elongated by CDC34/UBE2R1 and UBE2R2. E3 ubiquitin-protein ligase activity is activated upon binding to neddylated cullin-RING ubiquitin ligase complexes. Plays a role in protein translation in response to DNA damage by mediating ubiquitination of EIF4E2, the consequences of EIF4E2 ubiquitination are however unclear. According to a report, EIF4E2 ubiquitination leads to promote EIF4E2 cap-binding and protein translation arrest. According to another report EIF4E2 ubiquitination leads to its subsequent degradation. Acts as the ligase involved in ISGylation of EIF4E2.

Pathways
Protein modification; Protein ubiquitination

Associated metabolites
Zinc